Pyridoxal 5'-phosphate biosynthesis in Thermosipho africanus (strain TCF52B)

Class: Cofactor biosynthesis

Member: Pyridoxal 5'-phosphate synthase subunit PdxT, gene pdxT (THA_153), UniProt B7IEZ6, EC 4.3.3.6, 3.5.1.2
  aldehydo-D-ribose 5-phosphate + D-glyceraldehyde 3-phosphate + L-glutamine = pyridoxal 5'-phosphate + L-glutamate + phosphate + 3 H2O + H(+) [RHEA:31507]
  L-glutamine + H2O = L-glutamate + NH4(+) [RHEA:15889]
  Function: Catalyzes the hydrolysis of glutamine to glutamate and ammonia as part of the biosynthesis of pyridoxal 5'-phosphate. The resulting ammonia molecule is channeled to the active site of PdxS.
  Evidence for the pathway: by sequence model
